Text mining of the figure suggests these Homo sapiens genes: CYP3A4, CYP2D6, CYP2C9

Caption: Differential gene expression in the tamoxifen metabolism pathway. (A) Asian American vs African American. Up or down regulation means increase or decrease of gene expression in Asian American BRCA patient tumor tissues. (B) Asian American vs Caucasian American. Up or down regulation means increase or decrease of gene expression in Asian American BRCA patient tumor tissues. (C) African American vs Caucasian American. Up or down regulation means increase or decrease of gene expression in African American BRCA patient tumor tissues. The pathway diagrams with differential gene expression were made using Pathview package, where pathway diagrams were originally obtained from KEGG database–.
Paper: Tumoral expression of drug and xenobiotic metabolizing enzymes in breast cancer patients of different ethnicities with implications to personalized medicine. Yan Li, et al. Sci Rep. 2017;7:4747. PMC5500564, Figure 3
Pathway figure: Differential gene expression in the tamoxifen metabolism pathway
